Pathway figure: FASN related metabolic and signal transduction pathways
Paper: Targeting FASN in Breast Cancer and the Discovery of Promising Inhibitors from Natural Products Derived from Traditional Chinese Medicine. Chien-shan Cheng, et al. Evid Based Complement Alternat Med. 2014;2014:232946. PMC3976840, F2
Automatic matches of the figure's words to Homo sapiens gene names (unchecked): FASN, PTEN, ACLY, ACACA, SCAP
Automatic matches of the figure's words to Mus musculus gene names (unchecked): Fasn, ras, Pten, Acly, Acaca, Scap

Caption: FASN related metabolic and signal transduction pathways. De novo fatty acid synthesis is an important hallmark of cancer cells, differentiating it from normal cells. Palmitate is the primary synthesized 16-carbon fatty acid, from which other lipids are also formed. FASN is the key enzyme for the synthesis of palmitate and it affects the amount of palmitate formed. The overexpression of FASN allows for the de novo synthesis of essential lipids for the formation of cell membrane and for the production of extra energy via beta-oxidation and lipid modification of proteins. The binding of the growth factor and the growth factor receptor results in the activation of their downstream PI3k-Akt and ERK1 (and ERK2) signal transduction pathway. The FASN expression is regulated by several growth factors, including epidermal growth factor receptor (EGFR), HER2, steroid hormone, and steroid hormone receptors (such as ER, PR, and AR). However, there is complicated regulation of FASN expression by these growth factors. FASN expression and growth factor-dependent signaling are coregulating.
